Equation: L-galactonate + NADP(+) = aldehydo-D-galacturonate + NADPH + H(+)
Participants:
- L-galactonate: CHEBI:53071; formula C6H11O7, charge -1; SMILES O=C([O-])[C@@H](O)[C@H](O)[C@H](O)[C@@H](O)CO
- NADP(+) [NADP(3−)]: CHEBI:58349; formula C21H25N7O17P3, charge -3; SMILES NC(=O)c1ccc[n+]([C@@H]2O[C@H](COP(=O)([O-])OP(=O)([O-])OC[C@H]3O[C@@H](n4cnc5c(N)ncnc54)[C@H](OP(=O)([O-])[O-])[C@@H]3O)[C@@H](O)[C@H]2O)c1
- aldehydo-D-galacturonate: CHEBI:12952; formula C6H9O7, charge -1; SMILES O=C[C@H](O)[C@@H](O)[C@@H](O)[C@H](O)C(=O)[O-]
- NADPH [NADPH(4−)]: CHEBI:57783; formula C21H26N7O17P3, charge -4; SMILES NC(=O)C1=CN([C@@H]2O[C@H](COP(=O)([O-])OP(=O)([O-])OC[C@H]3O[C@@H](n4cnc5c(N)ncnc54)[C@H](OP(=O)([O-])[O-])[C@@H]3O)[C@@H](O)[C@H]2O)C=CC1
- H(+) [hydron]: CHEBI:15378; formula H, charge 1; SMILES [H+]
Reaction SMILES (left to right): O=C([O-])[C@@H](O)[C@H](O)[C@H](O)[C@@H](O)CO.NC(=O)C1=CC=C[N+]([C@@H]2O[C@H](COP(=O)([O-])OP(=O)([O-])OC[C@H]3O[C@@H](N4C=NC5=C4N=CN=C5N)[C@H](OP(=O)([O-])[O-])[C@@H]3O)[C@@H](O)[C@H]2O)=C1>>[H]C(=O)[C@H](O)[C@@H](O)[C@@H](O)[C@H](O)C(=O)[O-].NC(=O)C1=CN([C@@H]2O[C@H](COP(=O)([O-])OP(=O)([O-])OC[C@H]3O[C@@H](N4C=NC5=C4N=CN=C5N)[C@H](OP(=O)([O-])[O-])[C@@H]3O)[C@@H](O)[C@H]2O)C=CC1.[H+]
Status: approved, chemically balanced.

Enzymes curated in Swiss-Prot (2 proteins, 2 organisms):
- Fragaria ananassa (Strawberry) (Fragaria chiloensis x Fragaria virginiana): GALUR (O49133; experimental; PMID:12524550)
- Trichoderma reesei (Filamentous fungus) (Hypocrea jecorina): gar1 (Q3ZFI7; experimental; PMID:16101307)

Literature: PMID:12524550, PMID:13363799, PMID:18768163, PMID:34829203, PMID:12560838, PMID:16101307

Enzyme classification: EC 1.1.1.365, D-galacturonate reductase
Gene Ontology function: GO:0102098 D-galacturonate reductase activity
Cross-references: MetaCyc RXN-11151; KEGG R07676
Rhea entry RHEA:26345.
